Organism: Escherichia coli K-12 MG1655
Source: ECMDB

Proteins:
Alcohol dehydrogenase, propanol-preferring (adhP, b1478, P39451); Aldehyde-alcohol dehydrogenase (adhE, b1241, P0A9Q7); predicted Fe-containing alcohol dehydrogenase, Pfam00465 family (yiaY, b3589, P37686)

Metabolites:
Acetaldehyde; Acetyl-CoA; Aldehyde; Carbon dioxide; Ethylene glycol; Formaldehyde; Formic acid; Glycolic acid; Glyoxylic acid; Hydrogen ion; Ketone; Malonic semialdehyde; NAD; NADH; Oxalic acid; Secondary alcohol

Pathway: Chloroalkane and chloroalkene degradation (ec00625)